Organism: Homo sapiens

Regulation collected from pathway and interaction resources:
- MYC (Myc proto-oncogene protein) induces transcription of [this gene product] [DoRothEA-A, HTRI, HTRIdb, RegNetwork, TRED, DoRothEA confidence A; PMID 12747840]
- Small molecules without a cited paper, each acts on [this gene product]: 667490 [CancerDrugsDB]

Intercellular roles and location: cell surface, extracellular, intracellular, plasma membrane, receptor, transmembrane, transporter

Target: SLC28A2
Identifier: O43868
Protein name: Sodium/nucleoside cotransporter 2